Reaction: Fe3+ + 5-Hydroxy-L-tryptophan + Heme + Indoleamine 2,3-dioxygenase <-> Enzyme-ferric Fe(III) heme-5-Hydroxy-L-tryptophan complex (SABIO-RK)

Oryctolagus cuniculus: indoleamine 2,3-dioxygenase (EC 1.13.11.52), G1SJI2. Source: Indoleamine 2,3-dioxygenase. Equilibrium studies of the tryptophan binding to the ferric, ferrous, and CO- bound enzymes (PMID 7354029).
  - Fe3+ + 5-Hydroxy-L-tryptophan + Indoleamine 2,3-dioxygenase + Heme => Enzyme-ferric Fe(III) heme-5-Hydroxy-L-tryptophan complex; tissue meningioma cell